# BRCA1
Organism: Homo sapiens
Modification: ubiquitination
Protein name: Breast cancer type 1 susceptibility protein

Substrates and sites (the sources may list a subunit or partner of the modifying enzyme):
1. MACROH2A1: Lys123 [SIGNOR; PMID 28564596]
2. NSD2: Lys292 [SIGNOR; PMID 32826945]